A biochemical reaction

## Equation
Pyridoxine + Oxygen <=> Isopyridoxal + Hydrogen peroxide

## Compounds
* Oxygen (C00007, O2)
* Hydrogen peroxide (C00027, H2O2)
* Pyridoxine (C00314, C8H11NO3)
* Isopyridoxal (C06051, C8H9NO3)

## Substrate-product pairs
* Pyridoxine / Isopyridoxal (RC00116)
* Oxygen / Hydrogen peroxide (RC02755)

## Pathways
* Vitamin B6 metabolism (map00750)

This reaction is primary alcohol:(acceptor) oxidoreductase.
KEGG reaction R01910

## Enzymes
* pyridoxine 5-dehydrogenase (EC 1.1.99.9)
